Relations of Homo sapiens KSR2 in Comparative Toxicogenomics Database, through Pathway Commons
Gene-to-gene relations here were derived automatically, often by joining two papers through a shared chemical. They need not mean that one gene acts on the other.

KSR2 has its expression controlled by NOG [PMID 27188386].
KSR2 has its state changed by AQP7 [PMID 11972053, 32406909]; AQP9 [PMID 11972053, 19341753, 32406909]; AS3MT [PMID 28537708, 32406909]; CTSL [PMID 23968587, 32406909]; GSTO1 [PMID 16930657, 32406909]; PNP [PMID 12928150, 19248796, 32406909]; SLCO1B1 [PMID 16479312, 32406909].
KSR2 is affected by 2,3,7,8-tetrachlorodibenzodioxine [PMID 22903824]; 2-palmitoylglycerol [PMID 37199045]; 4,4'-sulfonyldiphenol [PMID 31601247]; Aflatoxin B2 alpha [PMID 30157460]; CGP 52608 [PMID 28238834]; N-Nitrosopyrrolidine [PMID 32234424]; Resveratrol [PMID 23557933]; aflatoxin B1 [PMID 30157460, 32234424]; arsenite(3-) [PMID 32406909]; benzo[a]pyrene [PMID 27901495, 30157460]; benzo[e]pyrene [PMID 30157460]; bis(2-ethylhexyl) phthalate [PMID 31163220]; bisphenol F [PMID 31601247]; butanal [PMID 26079696]; cisplatin [PMID 27392435]; dorsomorphin [PMID 27188386]; lead(0) [PMID 31636367]; methapyrilene [PMID 30157460]; phenylmercury acetate [PMID 26272509, 27188386]; propanal [PMID 26079696]; silicon dioxide [PMID 23806026]; sodium arsenite [PMID 29301061].
KSR2 is in a complex with G3BP1; MAP2K1; RORA.